MNXR177874: ceramide synthase

Reaction: (4R)-hydroxysphinganine + Aldehydes = Phytoceramides
Not balanced or not checked.
Compounds:
- (4R)-hydroxysphinganine (MNXM1104918; chebi:64124), C18H40NO3, charge 1, SMILES CCCCCCCCCCCCCC[C@@H](O)[C@@H](O)[C@@H]([NH3+])CO
- Aldehydes (MNXM491164; seedM:cpd22319), CHO*, charge 0, SMILES [*]C([H])=O
- Phytoceramides (MNXM680584; seedM:cpd27876), C19H37NO4*2, charge 0, SMILES [*]CCCCCCCCCCCCCC[C@@H](O)[C@@H](O)[C@H](CO)NC([*])=O

The same reaction in each source database:
- ModelSEED rxn26739 (ceramide synthase; RXN3O-328.c): Phytosphingosine + Aldehydes = 3 H+ + Phytoceramides
